Mitochondrial bioenergetic coupling with the epigenome
Mitochondria, Bioenergetics, and the Epigenome in Eukaryotic and Human Evolution. D.C. Wallace. Cold Spring Harb Symp Quant Biol. ;74:383-393. PMC3905750, F4

Mitochondrial bioenergetic coupling with the epigenome. The flow of reducing equivalents (calories) through glycolysis and mitochondrial oxidation regulates levels of cellular ATP and acetyl-CoA. High-calorie intake increases ATP and acetyl-CoA levels, thereby increasing histone phosphorylation and acetylation. This opens the chromatin to stimulate transcription, growth, and replication. Acetylation also regulates major signal transduction pathways, including the insulin signaling pathway. Forkhead box class O (FOXO) transcription factors that regulate expression of PGC-1α, the key transcription factor to regulate mitochondrial OXPHOS and biogenesis, can be acetylated and inactivated. During carbohydrate metabolism by glycolysis (Glyc), the cytosolic NADH/NAD+ ratio increases, thus limiting NAD+ availability for Sirt1-mediated FOXO and PGC-1α deacetylation. This inhibits FOXOs and PGC-1α, which down-regulate mitochondrial OXPHOS and biogenesis. Fatty acid and ketone body oxidation within the mitochondrion leaves the cytosolic NADH/NAD+ more oxidized, thereby stimulating Sirt1-mediated deacetylation and activation of FOXOs and PGC-1α, causing up-regulation of mitochondrial OXPHOS. Thus, the availability and nature of calories directly regulates the epigenome and modulates the bioenergetic pathways required for optimal caloric exploitation. (AcCoA) Acetyl-CoA, (AcAc) acetylaldehyde, (BOB) β-hydroxybutyrate, (OAA) oxaloacetate, (Pyr) pyruvate, (suc) succinate, (Suc-CoA) succinyl-CoA, (SSA) succinate semialdehyde, (GABA) γ-aminobutyric acid, (αKG) α-ketoglutarate, (G6P) glucose-6-phosphate, (HATs) histoacetyltransferases, (HDAC) histone deacetylase, (GSSG and GSH) oxidized and reduced glutathione.
